Verapamil
Gallus gallus, Comparative Toxicogenomics Database, MeSH D014700

Verapamil results in decreased activity of protein:
- ABCB1 (PMID 24498193)

Interactions in context:
- [Verapamil results in decreased activity of ABCB1 protein] which results in increased uptake of Enrofloxacin (PMID 24498193)
